Pathway: methanogenesis from acetate
Organism: Methanothermobacter thermautotrophicus (strain ATCC 29096 / DSM 1053 / JCM 10044 / NBRC 100330 / Delta H) (Methanobacterium thermoautotrophicum)

Class: One-carbon metabolism

Member: Acetyl-CoA decarbonylase/synthase complex subunit epsilon, gene cdhB (MTH_1709), UniProt O27744
  Function: Part of a complex that catalyzes the reversible cleavage of acetyl-CoA, allowing growth on acetate as sole source of carbon and energy. The alpha-epsilon subcomponent functions as a carbon monoxide dehydrogenase. The precise role of the epsilon subunit is unclear; it may have a stabilizing role within the alpha(2)epsilon(2) component and/or be involved in electron transfer to FAD during a potential FAD-mediated CO oxidation.
  Evidence for the pathway: by sequence model
